Type: synthetic organic

Targets:
- M1 receptor [CHRM1] (agonist, full agonist; pKi 6.2; human; PMID 16207821)
- M1 receptor [CHRM1] (allosteric modulator, negative; pKi 6.2; human; PMID 16207821)

Ligand: AC-42